Type: synthetic organic

Targets:
- GPR17 [GPR17] (antagonist; pKd 6.8; human)
- GPR17 [GPR17] (antagonist; pIC50 6.3; human)

Ligand: 8-methylamino inosinic acid